Ortholog: (R)-1-hydroxy-2-aminoethylphosphonate ammonia-lyase
KEGG ortholog K26913
Symbol: pbfA
EC: 4.3.1.33

[Reactions catalysed]
  (1R)-(2-Amino-1-hydroxyethyl)phosphonate <=> Phosphonoacetaldehyde + Ammonia (R13195)

[Pathways]
  Phosphonate and phosphinate metabolism (map00440)
